Drug: Levamfetamine succinate (USAN)
KEGG drug D04704

Properties:
Formula: C9H13N. C4H6O4
Exact mass: 253.1314
Mol weight: 253.29

Efficacy:
Appetite suppressant

Interactions:
DDI search

Class:
Gastrointestinal agent
DG01705  Anoretic
DG01704  Phenethylamine anorexic

Classification:
Drug groups > Gastrointestinal agent > DG01705  Anoretic > DG01704  Phenethylamine anorexic
Narcotics and psychotropics in Japan [br08308.html] > Stimulants by Control Act Article 2 Appended Table and Cabinet Order

Cross-references:
CAS: 5634-40-2
PubChem: 47206534
LigandBox: D04704
J-GLOBAL: J244.724J
